MNXR120725: mycocerosate synthase

Reaction: 4 (S)-methylmalonyl-CoA + 12 H(+) + 8 NADPH + O-(S-eicosanoylpantetheine-4'-phosphoryl)-L-serine residue = 4 CO2 + C32-mycocerosyl-[mycocerosic acid synthase] + 8 NADP(+) + 4 CoA + 4 H2O
Mass and charge balanced.
EC numbers: 2.3.1.111 (mycocerosate synthase)

The same reaction in each source database:
- MetaCyc RXN-17185: icosanoyl-[mycocerosic acid synthase] + 4 (S)-methylmalonyl-CoA + 8 NADPH + 12 H+ => C32-mycocerosyl-[mycocerosic acid synthase] + 4 coenzyme A + 4 CO2 + 8 NADP+ + 4 H2O
- ModelSEED rxn43489: 8 NADPH + 12 H+ + 4 D-methylmalonyl-CoA + Arachidoyl-ACPs = 4 H2O + 8 NADP + 4 CoA + 4 CO2 + C32-mycocerosyl-MAS
